# KDR (kinase insert domain receptor)

Organism: Bos taurus
Source: PhosphoSitePlus kinase-substrate dataset
Notation: residue and position, then seven residues on each side, with modifiable residues in lower case

Substrates (1):
- PFN1 (profilin 1): Y129 GMINKKCyEMASHLR in Profilin (in vivo, human kinase)
